Acetic Acid
Danio rerio, Comparative Toxicogenomics Database, MeSH D019342

Acetic Acid results in decreased expression of mRNA:
- aclya, acox1, adh8a, adh8b, aldh1a2, cpt1b, dhfr, hmgcra, pex11a, rdh1, tyms (PMID 32979392)
- prkn, th (PMID 37683694)

Acetic Acid results in increased expression of mRNA:
- asic1c, lrrk2, park7, pdyn, penka, pink1, ptgs1, scn8aa, trpa1a (PMID 37683694)
- celf3a, cyp26a1 (PMID 32979392)

Acetic Acid results in decreased activity of protein:
- ache (PMID 37683694)

Acetic Acid results in decreased expression of protein:
- th (PMID 37683694)

Interactions in context:
- Acetic Acid inhibits the reaction [Rotenone results in increased activity of ACHE protein] (PMID 37683694)
- Rotenone inhibits the reaction [Acetic Acid results in increased expression of ASIC1C mRNA] (PMID 37683694)
- Acetic Acid promotes the reaction [Rotenone results in increased expression of LRRK2 mRNA] (PMID 37683694)
- Acetic Acid promotes the reaction [Rotenone results in increased expression of PARK7 mRNA] (PMID 37683694)
- Rotenone inhibits the reaction [Acetic Acid results in increased expression of PDYN mRNA] (PMID 37683694)
- Acetic Acid promotes the reaction [Rotenone results in decreased expression of PENKA mRNA] (PMID 37683694)
- Rotenone inhibits the reaction [Acetic Acid results in increased expression of PENKA mRNA] (PMID 37683694)
- Rotenone promotes the reaction [Acetic Acid results in increased expression of PINK1 mRNA] (PMID 37683694)
- Acetic Acid promotes the reaction [Rotenone results in decreased expression of PRKN mRNA] (PMID 37683694)
- Acetic Acid promotes the reaction [Rotenone results in decreased expression of PTGS1 mRNA] (PMID 37683694)
- Rotenone inhibits the reaction [Acetic Acid results in increased expression of PTGS1 mRNA] (PMID 37683694)
- Rotenone inhibits the reaction [Acetic Acid results in increased expression of SCN8AA mRNA] (PMID 37683694)
- [Acetic Acid co-treated with Rotenone] results in decreased expression of TH protein (PMID 37683694)
- Acetic Acid promotes the reaction [Rotenone results in decreased expression of TH mRNA] (PMID 37683694)
- Acetic Acid promotes the reaction [Rotenone results in increased expression of TRPA1A mRNA] (PMID 37683694)

Effects on cell and tissue processes:
- [epoxiconazole affects acetate metabolic process] which results in increased abundance of Acetic Acid, in Tissues (PMID 28601015)
- Acetic Acid results in increased behavioral response to acetic acid induced pain, in Lip (PMID 30496739)
- Morphine inhibits the reaction [Acetic Acid results in increased behavioral response to acetic acid induced pain], in Lip (PMID 30496739)
- Oleanolic Acid inhibits the reaction [Acetic Acid results in increased behavioral response to acetic acid induced pain], in Lip (PMID 30496739)
- Acetic Acid promotes the reaction [Rotenone results in increased behavioral response to pain], in Body Regions (PMID 37683694)
- Acetic Acid results in increased behavioral response to pain, in Body Regions (PMID 37683694)
- Rotenone inhibits the reaction [Acetic Acid results in increased behavioral response to pain], in Body Regions (PMID 37683694)
- Acetic Acid affects detection of oxidative stress, in Brain (PMID 37683694)
- [Acetic Acid affects detection of oxidative stress] which results in decreased lipid oxidation, in Brain (PMID 37683694)
- [[Acetic Acid affects detection of oxidative stress] which results in decreased lipid oxidation] which results in decreased abundance of Malondialdehyde, in Brain (PMID 37683694)
- [Acetic Acid affects detection of oxidative stress] which results in increased abundance of Nitric Oxide, in Brain (PMID 37683694)
- Acetic Acid promotes the reaction [[Rotenone results in increased detection of oxidative stress] which results in increased abundance of Nitric Oxide], in Brain (PMID 37683694)
- Rotenone inhibits the reaction [[[Acetic Acid affects detection of oxidative stress] which results in decreased lipid oxidation] which results in decreased abundance of Malondialdehyde], in Brain (PMID 37683694)
- Rotenone inhibits the reaction [[Acetic Acid affects detection of oxidative stress] which results in increased abundance of Nitric Oxide], in Brain (PMID 37683694)
- Acetic Acid affects dopamine metabolic process, in Brain (PMID 37683694)
- [Acetic Acid affects dopamine metabolic process] which results in decreased abundance of Dopamine, in Brain (PMID 37683694)
- [Acetic Acid affects dopamine metabolic process] which results in increased abundance of 3,4-Dihydroxyphenylacetic Acid, in Brain (PMID 37683694)
- Acetic Acid promotes the reaction [[Rotenone affects dopamine metabolic process] which results in decreased abundance of 3,4-Dihydroxyphenylacetic Acid], in Brain (PMID 37683694)
- Rotenone inhibits the reaction [[Acetic Acid affects dopamine metabolic process] which results in decreased abundance of Dopamine], in Brain (PMID 37683694)
- Rotenone inhibits the reaction [[Acetic Acid affects dopamine metabolic process] which results in increased abundance of 3,4-Dihydroxyphenylacetic Acid], in Brain (PMID 37683694)
- Acetic Acid results in decreased exploration behavior (PMID 37683694)
- [Rotenone co-treated with Acetic Acid] results in decreased exploration behavior (PMID 37683694)
- Acetic Acid results in decreased glutathione transferase activity, in Brain (PMID 37683694)
- Rotenone inhibits the reaction [Acetic Acid results in decreased glutathione transferase activity], in Brain (PMID 37683694)
- Acetic Acid inhibits the reaction [[Rotenone results in increased lipid oxidation] which results in increased abundance of Malondialdehyde], in Brain (PMID 37683694)
- Acetic Acid results in decreased lipid oxidation, in Brain (PMID 37683694)
- [Acetic Acid results in decreased lipid oxidation] which results in decreased abundance of Malondialdehyde, in Brain (PMID 37683694)
- [[[Polystyrenes results in increased abundance of Microplastics] co-treated with [Polystyrenes results in increased abundance of Microplastics analog]] affects metabolic process] which results in decreased abundance of Acetic Acid, in Intestines (PMID 38135083)
- Acetic Acid affects norepinephrine metabolic process, in Brain (PMID 37683694)
- [Acetic Acid affects norepinephrine metabolic process] which results in increased abundance of Norepinephrine, in Brain (PMID 37683694)
- Rotenone inhibits the reaction [[Acetic Acid affects norepinephrine metabolic process] which results in increased abundance of Norepinephrine], in Brain (PMID 37683694)
- [prothioconazole affects regulation of carbohydrate metabolic process] which results in increased abundance of Acetic Acid, in Embryo, Nonmammalian (PMID 31574395)
- [prothioconazole affects regulation of lipid metabolic process] which results in increased abundance of Acetic Acid, in Embryo, Nonmammalian (PMID 31574395)
- Acetic Acid affects serotonin metabolic process, in Brain (PMID 37683694)
- [Acetic Acid affects serotonin metabolic process] which results in increased abundance of Hydroxyindoleacetic Acid, in Brain (PMID 37683694)
- Acetic Acid promotes the reaction [[Rotenone affects serotonin metabolic process] which results in increased abundance of Hydroxyindoleacetic Acid], in Brain (PMID 37683694)
- Rotenone inhibits the reaction [[Acetic Acid affects serotonin metabolic process] which results in increased abundance of Hydroxyindoleacetic Acid], in Brain (PMID 37683694)
- Acetic Acid inhibits the reaction [Rotenone results in decreased superoxide dismutase activity], in Brain (PMID 37683694)
- Acetic Acid results in increased superoxide dismutase activity, in Brain (PMID 37683694)
- Acetic Acid results in decreased swimming behavior (PMID 37683694)
- [Rotenone co-treated with Acetic Acid] results in decreased swimming behavior (PMID 37683694)
